MNXR167002: reaction in the MetaNetX namespace

Reaction: H(+) + ADP + 15-methylhexadecasphinganine 1-phosphate = ATP + 15-methylhexadecasphinganine
Mass and charge balanced.
Compounds:
- H(+) (MNXM1; mnx:PROTON), H, charge 1, SMILES [H+]
- ADP (MNXM40333; chebi:456216), C10H12N5O10P2, charge -3, SMILES NC1=NC=NC2=C1N=CN2[C@@H]1O[C@H](COP(=O)([O-])OP(=O)([O-])[O-])[C@@H](O)[C@H]1O
- 15-methylhexadecasphinganine 1-phosphate (MNXM97185; chebi:71030), C17H37NO5P, charge -1, SMILES CC(C)CCCCCCCCCCC[C@@H](O)[C@@H]([NH3+])COP(=O)([O-])[O-]
- ATP (MNXM3; chebi:30616), C10H12N5O13P3, charge -4, SMILES NC1=NC=NC2=C1N=CN2[C@@H]1O[C@H](COP(=O)([O-])OP(=O)([O-])OP(=O)([O-])[O-])[C@@H](O)[C@H]1O
- 15-methylhexadecasphinganine (MNXM97029; chebi:70829), C17H38NO2, charge 1, SMILES CC(C)CCCCCCCCCCC[C@@H](O)[C@@H]([NH3+])CO

The same reaction in each source database:
- Rhea 34747: 15-methylhexadecasphinganine + ATP = 15-methylhexadecasphinganine 1-phosphate + ADP + H(+)
